GBF1: pathway-derived functional interactions
Reactome functional interaction network. Organism: Homo sapiens.

GBF1 acts on [activation] RHOA.
GBF1 acts on [catalysis, same complex, shared input] ARF1, ARF4.
GBF1 is acted on by [activation] GNA13, GNGT1, WUGSC:H_GS165O14.2.
GBF1 is functionally linked, without direction, to [same complex, shared input] ANK1, ANK2, ANK3, ARCN1, ARFGAP1, ARFGAP2, ARFGAP3, BET1, CD55, CD59, COPA, COPB1, COPB2, COPE, COPG1, COPG2, COPZ1, COPZ2, FOLR1, GOSR2, INS, KDELR1, KDELR2, KDELR3, RAB1B, SEC22B, SPTA1, SPTAN1, SPTB, SPTBN1, SPTBN2, SPTBN4, SPTBN5, SURF4, TMED10, TMED2, TMED3, TMED7, TMED9, USO1, YKT6.
GBF1 is functionally linked, without direction, to [shared input] CLTA, CLTB.